MNXR193109: reaction in the MetaNetX namespace

Reaction: a heme(III)-bound CcmCDE complex (MNXM1134195) + a CcmAB complex (MNXM1136092) + ATP (MNXM3) = a heme(III)-bound CcmE protein (MNXM1134196) + a CcmABCD complex (MNXM1136093) + ADP (MNXM40333) + phosphate (MNXM9)
Not balanced or not checked.

The same reaction in each source database:
- MetaCyc RXN-21408: ATP + a CcmAB complex + a heme(III)-bound CcmCDE complex => a CcmABCD complex + a heme(III)-bound CcmE protein + ADP + phosphate
